Fer (FER tyrosine kinase)
Mus musculus, PhosphoSitePlus kinase-substrate dataset

Notation: residue and position, then seven residues on each side, with modifiable residues in lower case

Substrates (5):
- Ctnnb1 (catenin beta 1): Y142 AVVNLINyQDDAELA (in vitro); Y142 AVVNLINyQDDAELA (in vivo, human kinase)
- Cttn (cortactin): Y421 RPPssPIyEDAAPFK (in vivo, human kinase); Y482 yQAEDDTyDGYESDL (in vivo, human kinase); Y466 TyTSEPVyETTEAPG (in vivo, human kinase)
- Fer (FER tyrosine kinase): Y715 RQEDGGVysSSGLKQ in PK_Tyr_Ser-Thr (in vitro)
- Pecam1 (platelet/endothelial cell adhesion molecule 1): Y702 TRATETVysEIRKVD (in vitro); Y717 PNLMENRysRTEGSL (in vitro); Y679 PQNMDVEyTEVEVSS (in vitro); Y679 PQNMDVEyTEVEVSS (in vivo, human kinase)
- Skor1 (SKI family transcriptional corepressor 1): Y234 HRTPDAKyTQPDAAN (in vivo and in vitro, human kinase)
